N,N'-bis(3-(ethylamino)propyl)-1,7-heptanediamine
Mus musculus, Comparative Toxicogenomics Database, MeSH C066203

Effects on cell and tissue processes:
- N,N'-bis(3-(ethylamino)propyl)-1,7-heptanediamine results in decreased cell population proliferation, in Leukocytes, Cell Line, Tumor (PMID 7656239)
